HCRT (hypocretin (orexin) neuropeptide precursor)
Signalling relations curated in SPIKE. Organism: Homo sapiens.

Interacts with: HLA-DQA1 (Y2H) [PMID 17145710]